Organism: Homo sapiens
Source: miRTarBase
Content: experimentally tested microRNA to target interactions; genes are those of the organism named

Repressed targets with strong evidence (2):
- FBN1 (fibrillin 1): Luciferase reporter assay, Western blotting, Microarray, qRT-PCR, In situ hybridization; PMID 32169113
- GRN (granulin precursor): Immunohistochemistry, Luciferase reporter assay, qRT-PCR, Western blot; PMID 27571908

Weak evidence from HITS-CLIP, PMID 19536157 (11):
C19orf47, COQ7, EDN2, GRID2IP, HIF1AN, KNSTRN, S100A9, TAOK1, URM1, WWC1, ZNF669

Weak evidence from HITS-CLIP, PMID 23313552 (27):
- FLYWCH2 (FLYWCH family member 2)
- CCDC90B (coiled-coil domain containing 90B)
- DIPK2B (divergent protein kinase domain 2B)
- CORO7 (coronin 7)
- IYD (iodotyrosine deiodinase)
- PDXK (pyridoxal kinase)
- KBTBD6 (kelch repeat and BTB domain containing 6)
- SUSD1 (sushi domain containing 1)
- RPS24 (ribosomal protein S24)
- PCSK6 (proprotein convertase subtilisin/kexin type 6)
- PER2 (period circadian regulator 2)
- SETD1A (SET domain containing 1A, histone lysine methyltransferase)
- IGF1R (insulin like growth factor 1 receptor)
- CYP27C1 (cytochrome P450 family 27 subfamily C member 1)
- MAP4K2 (mitogen-activated protein kinase kinase kinase kinase 2)
- CACNG8 (calcium voltage-gated channel auxiliary subunit gamma 8)
- CRCP (CGRP receptor component)
- PANK1 (pantothenate kinase 1)
- ABHD18 (abhydrolase domain containing 18)
- FKBP14 (FKBP prolyl isomerase 14)
- TNRC6B (trinucleotide repeat containing adaptor 6B)
- RBM23 (RNA binding motif protein 23)
- TYRO3 (TYRO3 protein tyrosine kinase)
- AKAP6 (A-kinase anchoring protein 6)
- ZNF70 (zinc finger protein 70)
- NIP7 (nucleolar pre-rRNA processing protein NIP7)
- CACUL1 (CDK2 associated cullin domain 1)

Weak evidence from HITS-CLIP, PMID 23824327 (101):
SYT2, TRMT10C, GATAD1, RBBP4, FANCF, PARP2, PDF, HAUS2, CDKL1, GINM1, TOMM40, TMEM192, ABL2, CXCR2, POLR3A, PGM3, GMEB1, NUP62, HARBI1, KIAA0586, GPR156, TTPAL, PRR13, CWF19L1, ATP1A2,
SHE, APOL2, NPHP3, GPKOW, TIRAP, UTP6, PHF20, IFNAR1, FPR1, SPPL3, NFKBID, SLC26A9, LRPAP1, EMP2, ZNF573, BORCS7, PCBD2, WDR91, MYO6, FGFR1OP2, DDX19B, UQCRB, EIF4E, RABGAP1L, IL1RAPL1,
MAVS, YME1L1, DENND6A, OSTF1, ZNF101, DENR, ADAT1, EEF1E1, C22orf39, EMC3, LMOD3, FAM153B, CORO2A, ADAMTS18, ABRACL, MIOX, C1S, C6orf89, HYCC2, TSPAN14, VN1R1, SMCR8, SGTB, RRP36, CARHSP1,
RAB3C, GLTP, ATXN3, ZMIZ2, LRIG1, TRIM65, TSPYL1, GAN, CCN6, TAFAZZIN, BLOC1S6, XRCC2, BCL2L15, CYCS, SGSM1, PDLIM3, LIPG, RHOBTB3, MYADM, RSBN1L, ZNF285, KIF1B, VPS8, KLB, YIPF4,
LZIC

Weak evidence from HITS-CLIP, PMID 27418678 (4):
ATAD3C, RPL14, SSTR2, ZFP69B

Weak evidence from HITS-CLIP, PMID 28735896 (1):
CPLANE2

Weak evidence from PAR-CLIP, PMID 20371350 (6):
SOX4, PHF13, RPP14, U2AF2, SKI, GOLGA7B

Weak evidence from PAR-CLIP, PMID 21572407 (4):
LHFPL2, BTG2, ZNF678, HOXA10

Weak evidence from PAR-CLIP, PMID 22012620 (6):
- CEP57L1 (centrosomal protein 57 like 1)
- NRF1 (nuclear respiratory factor 1)
- TXNIP (thioredoxin interacting protein)
- ZNF76 (zinc finger protein 76)
- TM4SF5 (transmembrane 4 L six family member 5)
- NLN (neurolysin)

Weak evidence from PAR-CLIP, PMID 22100165 (1):
SIDT2

Weak evidence from PAR-CLIP, PMID 22291592 (3):
GPRC5B MAP1LC3B PRDM15

Weak evidence from PAR-CLIP, PMID 23446348 (41):
- ABCA6 (ATP binding cassette subfamily A member 6)
- AGTPBP1 (ATP/GTP binding carboxypeptidase 1)
- ALG1 (ALG1 chitobiosyldiphosphodolichol beta-mannosyltransferase)
- ATCAY (ATCAY kinesin light chain interacting caytaxin)
- CD84 (CD84 molecule)
- CHAF1B (chromatin assembly factor 1 subunit B)
- CREBRF (CREB3 regulatory factor)
- CSNK1E (casein kinase 1 epsilon)
- DBT (dihydrolipoamide branched chain transacylase E2)
- DCAF7 (DDB1 and CUL4 associated factor 7)
- DEGS1 (delta 4-desaturase, sphingolipid 1)
- DMXL1 (Dmx like 1)
- DNASE2 (deoxyribonuclease 2, lysosomal)
- FBXL13 (F-box and leucine rich repeat protein 13)
- GLA (galactosidase alpha)
- GMPS (guanosine monophosphate synthase)
- HACD4 (3-hydroxyacyl-CoA dehydratase 4)
- MANEAL (mannosidase endo-alpha like)
- MSRB1 (methionine sulfoxide reductase B1)
- OTUD6A (OTU deubiquitinase 6A)
- PEX26 (peroxisomal biogenesis factor 26)
- PRKN (parkin RBR E3 ubiquitin protein ligase)
- PTGR2 (prostaglandin reductase 2)
- QSOX1 (quiescin sulfhydryl oxidase 1)
- RBM4B (RNA binding motif protein 4B)
- RDH11 (retinol dehydrogenase 11)
- RNF222 (ring finger protein 222)
- RYK (receptor like tyrosine kinase)
- SATB1 (SATB homeobox 1)
- SLC38A7 (solute carrier family 38 member 7)
- SLC4A1 (solute carrier family 4 member 1 (Diego blood group))
- SPTLC2 (serine palmitoyltransferase long chain base subunit 2)
- THAP1 (THAP domain containing 1)
- TMEM154 (transmembrane protein 154)
- TRMO (tRNA methyltransferase O)
- TRMT10B (tRNA methyltransferase 10B)
- TXNL1 (thioredoxin like 1)
- ZKSCAN4 (zinc finger with KRAB and SCAN domains 4)
- ZNF565 (zinc finger protein 565)
- ZNF584 (zinc finger protein 584)
- ZNF665 (zinc finger protein 665)

Weak evidence from PAR-CLIP, PMID 23592263 (7):
TCOF1, AP2M1, SACK1G, EPHA2, CNBP, HMGA1, PPIC

Weak evidence from PAR-CLIP, PMID 23708386 (1):
- RASL10B (RAS like family 10 member B)

Weak evidence from PAR-CLIP, PMID 26701625 (7):
ASB6, DIAPH1, FBXW7, GNB1L, KIF21B, PLD3, SLC7A5

Weak evidence from PAR-CLIP, PMID 27292025 (4):
GPRIN2, ISY1, LHPP, ZNF607

microRNA: hsa-miR-588
